Vitamin D in reducing SARS-CoV-2 infection: An update
The role of vitamin D in reducing SARS-CoV-2 infection: An update. Mohammad Shah Alam, et al. Int Immunopharmacol. 2021 Aug;97:107686-107686. PMC8052476, F2

Possible pathway of vitamin D-modulated immunity in reducing cytokine storm in patients with SARS-CoV-2 infection. SARS-CoV-2 infection results in antigen-presenting cells (APCs) activation for phagocytosis of SARS-CoV-2, then the cell type communicates with naïve T (Th-0) cells. In serum optimal level of vitamin D, the naïve T cell is shifted to T helper 2 (Th2) cell instead of Th1 phenotype and promotes anti-inflammatory cytokines such as IL-10, Il-5 and Il-4 production. The anti-inflammatory cytokines decrease the secretion of pro-inflammatory cytokines such as IFN-γ, IL-6, IL-2, and TNF-α mediated by down-regulating Th1 cells response. All of these result in an anti-inflammatory reaction and thus, the overreaction of the immune system is controlled. However, in deficiency of vitamin D, the adaptive immune response shifts towards the Th1 direction and may therefore cause hyper-inflammation/cytokine storm (in red colour). Furthermore, vitamin D also decreases Th17-cell responses and the differentiation of naive T cells into Th17 type cells via decreasing the synthesis of IL-12 which leads to a decrease in the production of pro-inflammatory cytokines, including IL-6, IL-17 and IL-23. Since the macrophage is a very professional immune cell that plays a vital role in immunity, the cell is chosen as a representative of innate immune cells to describe the mechanism.
